MNXR194044: reaction in the MetaNetX namespace

Reaction: 4 oxidized [2Fe-2S]-[ferredoxin] (MNXM1089881) + gibberellin A9 (MNXM1364192) + CO2 (MNXM13) + 4 H2O (WATER) = 4 reduced [2Fe-2S]-[ferredoxin] (MNXM1089882) + gibberellin A12 (MNXM496901) + 3 O2 (MNXM735438)
Not balanced or not checked.

The same reaction in each source database:
- Rhea 14585: gibberellin A12 + 4 reduced [2Fe-2S]-[ferredoxin] + 3 O2 + 5 H(+) = gibberellin A9 + 4 oxidized [2Fe-2S]-[ferredoxin] + CO2 + 4 H2O
